Participants:
- a 5'-end 5'-dephospho-2'-deoxyribonucleotidyl-2'-deoxyribonucleotide in single-stranded DNA: GENERIC:19702; reactive part a 5'-end 5'-dephospho-2'-deoxyribonucleotidyl-2'-deoxyribonucleotide residue (CHEBI:231873)
- H2O [water]: CHEBI:15377; formula H2O, charge 0; SMILES O
- a 5'-end dephospho-2'-deoxyribonucleoside in single-stranded DNA: GENERIC:19701; reactive part 5'-end 2'-deoxyribonucleoside (CHEBI:136416)
- a 2'-deoxyribonucleoside 3'-phosphate [2'-deoxynucleoside 3'-monophosphate(2−)]: CHEBI:131705; formula C5H8O6PR, charge -2; SMILES *[C@H]1C[C@H](OP(=O)([O-])[O-])[C@@H](CO)O1
- H(+) [hydron]: CHEBI:15378; formula H, charge 1; SMILES [H+]
Reaction SMILES (left to right): *O[C@H]1C[C@H](*)O[C@@H]1COP(=O)([O-])O[C@H]1C[C@H](*)O[C@@H]1CO.[H]O[H]>>*O[C@H]1C[C@H](*)O[C@@H]1CO.*[C@H]1C[C@H](OP(=O)([O-])[O-])[C@@H](CO)O1.[H+]
Status: approved, chemically balanced.

Enzymes curated in Swiss-Prot (10 proteins, 8 organisms):
- Homo sapiens (Human): PLD3, 5'-3' exonuclease PLD3 (Q8IV08; physiological direction left-to-right; experimental; PMID:30111894, PMID:37225734, PMID:38537643); PLD4, 5'-3' exonuclease PLD4 (Q96BZ4; physiological direction left-to-right; experimental; PMID:30111894, PMID:38537643, PMID:38697119, PMID:40931063)
- Mus musculus (Mouse): Pld3, 5'-3' exonuclease PLD3 (O35405; physiological direction left-to-right; experimental; PMID:30111894, PMID:38537643); Pld4, 5'-3' exonuclease PLD4 (Q8BG07; physiological direction left-to-right; experimental; PMID:30111894, PMID:38537643)
- Bos taurus (Bovine): PLD3, 5'-3' exonuclease PLD3 (Q2KJJ8; physiological direction left-to-right; by similarity)
- Macaca fascicularis (Crab-eating macaque) (Cynomolgus monkey): PLD3, 5'-3' exonuclease PLD3 (Q4R583; physiological direction left-to-right; by similarity)
- Pongo abelii (Sumatran orangutan) (Pongo pygmaeus abelii): PLD3, 5'-3' exonuclease PLD3 (Q5R4Y7; physiological direction left-to-right; by similarity)
- Rattus norvegicus (Rat): Pld3, 5'-3' exonuclease PLD3 (Q5FVH2; physiological direction left-to-right; by similarity)
- Xenopus laevis (African clawed frog): pld3, 5'-3' exonuclease PLD3 (Q6PB03; physiological direction left-to-right; by similarity)
- Xenopus tropicalis (Western clawed frog) (Silurana tropicalis): pld3, 5'-3' exonuclease PLD3 (Q640B3; physiological direction left-to-right; by similarity)

Literature: PMID:30111894

These participants make up RHEA:81379: a 5'-end 5'-dephospho-2'-deoxyribonucleotidyl-2'-deoxyribonucleotide in single-stranded DNA + H2O = a 5'-end dephospho-2'-deoxyribonucleoside in single-stranded DNA + a 2'-deoxyribonucleoside 3'-phosphate + H(+)
